Protein complexes predicted from mass spectrometry experiments, hu.MAP 3.0, confidence level 1 of 6 (1 is the highest)
Organism: Homo sapiens

Complex 00640.1: EPHA3, RIPK3
Complex 00641.1: XTBD1, XRN2
Complex 00642.1: PIR, C2orf68, SMG6
Complex 00643.1: PPM1B, SNX27
Complex 00644.1: SLC19A2, CAV2
Complex 00645.1: CPEB4, CPEB2, CPEB3
Complex 00646.1: NT5DC3, NT5DC2
Complex 00647.1: SLC25A25, SLC25A23
Complex 00648.1: DNAJA2, TUBB4B
Complex 00649.1: H1-3, RPL6
Complex 00650.1: RGPD3, PPARD, TRIM32
Complex 00651.1: TMSB4Y, LRSAM1
Complex 00652.1: PTX3, SRD5A2, ZNF654
Complex 00653.1: TESK1, RABEPK
Complex 00654.1: FAM3A, B3GNT2
Complex 00655.1: AXL, DDR1, ACVR2B
Complex 00656.1: POU2F2, AQP3, TMEM147
Complex 00657.1: KCNIP4, KCNIP2, KCNIP1
Complex 00658.1: PLA2G6, FAM181A
Complex 00659.1: NEFL, NEFM, NEFH, INA
Complex 00660.1: AOC2, AOC3
Complex 00661.1: SETD3, FAM177A1
Complex 00662.1: POU2F2, TMEM108
Complex 00663.1: F9, HOXD13
Complex 00664.1: PPIAL4C, HYKK, LAGE3, TP53RK, GON7, OSGEP, TPRKB
Complex 00665.1: BAG2, C3orf38
Complex 00666.1: TPP2, DOK3, QTRT2
Complex 00667.1: RTL8C, NPY2R
Complex 00668.1: TAF1C, TAF1A, TAF1B, TAF1D
Complex 00669.1: LIG3, APLF
Complex 00670.1: STEAP1B, STEAP1
Complex 00671.1: NUDT3, SPRR1A
Complex 00672.1: ABCC3, KLRK1, DUSP29
Complex 00673.1: AXIN1, GSK3A, GSK3B, FRAT1, GSKIP, AXIN2
Complex 00674.1: AIFM1, TXN, CHCHD4, CAMTA1
Complex 00675.1: ANK3, MAPK8IP2, RAPGEF5, MAPK8IP3
Complex 00676.1: PFAS, GART, FASN, PTGR2
Complex 00677.1: FANCG, POU2F2, FAAP20
Complex 00678.1: SLC39A7, SLC35E1, SLC7A11
Complex 00679.1: CFP, B3GLCT, ADAMTS18
